ATP2B3 (Homo sapiens): relations recorded in HumanCyc
Pathway Commons derived these pairs by rule from the database's reactions. Any PMIDs belong to those reactions, and may not test the pair.

ATP2B3 catalyses a step that follows the step catalysed by SLC24A1 [PMID 1309948, 2457808, 2844759, 5961668, 6218823, 8107964 and 56 more]; SLC8A3 [PMID 1309948, 1374913, 2457808, 2844759, 5961668, 6218823 and 54 more].
ATP2B3 catalyses a step that precedes the step catalysed by SLC24A1 [PMID 1309948, 2457808, 2844759, 5961668, 6218823, 8107964 and 56 more]; SLC8A3 [PMID 1309948, 1374913, 2457808, 2844759, 5961668, 6218823 and 54 more].
ATP2B3 controls transport of the chemical calcium(2+) [PMID 1309948, 2457808, 2844759, 5961668, 6218823, 7876199 and 51 more].